A KEGG ortholog group

## Functional classification
- KEGG Orthology (KO) > Brite Hierarchies > Viral protein families > Viral proteins
- Enzymes > 5. Isomerases > 5.6  Isomerases altering macromolecular conformation > 5.6.2  Enzymes altering nucleic acid conformation > 5.6.2.1  DNA topoisomerase
- Viral proteins > dsDNA viruses > Poxviridae

The ortholog described above: Poxviridae DNA topoisomerase 1B
KEGG ortholog K25988
Symbol: TOP1, H6R
EC: 5.6.2.1

## Cross-references
- GO: 0003917

## References
- Rosel JL et al. Conserved TAAATG sequence at the transcriptional and translational initiation sites of vaccinia virus late genes deduced by structural and functional analysis of the HindIII H genome fragment. J Virol 60:436-49 (1986) PMID:3021979
- Stahley MR and Stivers JT. Mechanism and specificity of DNA strand exchange catalyzed by vaccinia DNA topoisomerase type I. Biochemistry 49:2786-95 (2010) doi:10.1021/bi902204v
